1-(4-chlorophenyl)-3-(3-(4-chlorophenyl)-5,5-dimethyl-1-(3-(5-nitrofuran-2-yl)allyldienehydrazinocarbonylmethyl)-2-oxoimidazolidin-4-yl)-1-hydroxyurea
Rattus norvegicus, Comparative Toxicogenomics Database, MeSH C492847

Interactions in context:
- 1-(4-chlorophenyl)-3-(3-(4-chlorophenyl)-5,5-dimethyl-1-(3-(5-nitrofuran-2-yl)allyldienehydrazinocarbonylmethyl)-2-oxoimidazolidin-4-yl)-1-hydroxyurea inhibits the reaction [Picrotoxin affects the localization of GABBR2 protein] (PMID 24482233)
- 1-(4-chlorophenyl)-3-(3-(4-chlorophenyl)-5,5-dimethyl-1-(3-(5-nitrofuran-2-yl)allyldienehydrazinocarbonylmethyl)-2-oxoimidazolidin-4-yl)-1-hydroxyurea inhibits the reaction [PSMC5 protein binds to GABBR2 protein] (PMID 24482233)
